Organism: Homo sapiens
Source: DIANA-TarBase

Experimentally supported targets (17):
SLC5A3, RTCB, MTHFD2, PPP1R15B, TIMCC, SKAP2, BRAF, MAP2K1, NUFIP2, TMEM59, BTG2, SH3GL1, ARK2C, ATP5F1EP2, PRKAA1, SLC16A1, CDKN1A

microRNA: hsa-miR-205-3p
